Text mining of the figure suggests these Homo sapiens genes: CARTPT, PDCD1, RPL17, CD274, CYLD, TNMD, MFT2, IL15, IL7, LINC02605

Caption: Strategies to enhance CAR-T cell therapy for CNS tumors. Combination with checkpoint blockade therapy: blocking the interaction between PD-1 on CAR-T cells and PD-L1 on tumor cells, preventing T cell exhaustion and enhancing antitumor activity. Secretion of cytokines: CAR-T cells secrete cytokines such as IL-12, IL-15, IL-18, IL-7, and CCL-19 to improve T cell proliferation and tumor infiltration. Use of stem-like T cells: Incorporating stem-like (TSCM) and central memory (TCM) T cells in CAR-T therapy, which have self-renewal and long-term antitumor potential. Optimising targets: Targeting tumor cells with multiple antigens to overcome antigen heterogeneity and prevent tumor escape. Improving CAR-T cell delivery pathways: CAR-T cells are delivered through intravenous routes (with challenges posed by the blood-brain barrier) and local administration methods such as intraventricular or intra-tumoral injections, increasing T cell infiltration and reducing systemic side effects
Paper: Advances in CAR-T therapy for central nervous system tumors. Delian Zhou, et al. Biomark Res. 2024;12(NA). PMC11539471, F4
Pathway figure: Strategies to enhance CAR-T cell therapy for CNS tumors
